Reaction: Caspase-9-XIAP complex <-> pool (SABIO-RK)

Homo sapiens: enzyme, CASP9 (P55211), XIAP (P98170). Source: Mathematical modeling identifies inhibitors of apoptosis as mediators of positive feedback and bistability (PMID 16978046).
  Caspase-9-XIAP complex => pool
Homo sapiens: enzyme, XIAP (P98170), CASP9 (P55211). Source: Mathematical modeling identifies inhibitors of apoptosis as mediators of positive feedback and bistability (PMID 16978046).
  Caspase-9-XIAP complex => pool